Data on one enzyme class from the literature (BRENDA) (part 4 of 12)
Reaction: dUTP + H2O = dUMP + diphosphate

Metals and ions:
- no effect by Zn2+; Spbetavirus SPbeta [Persson 2005]
- the enzymatic activity of the dUTPase is largely unaffected by variations in MgCl2, KCl, (NH4)2SO4, and Triton X-100 concentrations; Thermococcus onnurineus [Cho 2007]
- Co2+ (activates to 72% of the activity with Mg2+); Spbetavirus SPbeta [Persson 2005]
- Co2+ (can partially replace Mg2+, causes increase in Km); Leishmania major [Hidalgo-Zarco 2001]
- Co2+ (can substitute the physiological cofactor Mg2+, however the kcat is significantly reduced compared to dUTP-Mg2+); Plasmodium falciparum [Quesada-Soriano 2008]
- Co2+ (strictly dependent on a bivalent metal cation like Co2+); Saccharomyces cerevisiae [Tchigvintsev 2011]
- Mg2+; Homo sapiens, Leishmania major, Leishmania donovani, Plasmodium falciparum, Escherichia coli [Studebaker 2005, Dominguez-Perez 2004, Nguyen 2005, Nguyen 2006, Whittingham 2005, Kajimoto 2008, Varga 2007, Kovari 2008]
- Mg2+ (0.5 mM, stimulates by 7%); Drosophila melanogaster [Giroir 1987]
- Mg2+ (5 mM used in assay conditions); Arabidopsis thaliana [Inoguchi 2015]
- Mg2+ (Mg2+ enhances binding to dUTPase of dUTP by a factor of 100 and dUDP by a factor of 10); Escherichia coli [Larsson 1996b]
- Mg2+ (Mg2+, Mn2+ or Zn2+ required for enzyme function); Allium cepa [Pardo 1990]
- Mg2+ (MgCl2 stimulates); Bacillus subtilis [Price 1975]
- Mg2+ (activates); Escherichia coli, Homo sapiens, Campylobacter jejuni [Palmen 2008, Musso-Buendia 2009]
- Mg2+ (activates, phosphate chain coordination involves Mg2+, binding structure, overview. Mg2+ probably dissociates from the enzyme with the product PPi and not with dUMP); Homo sapiens [Vertessy 2009]
- Mg2+ (best divalent cation, bound at the center of the trimeric enzyme structure); Paramecium bursaria Chlorella virus 1 [Zhang 2005]
- Mg2+ (binding as dUTP-Mg2+ at the C-terminus induces the closure of the C-terminal arm); Drosophila melanogaster [Kovari 2004b]
- Mg2+ (binding as dUTP-Mg2+ at the C-terminus induces the closure of the C-terminal arm which opens up again after hydrolysis to expel the product); Escherichia coli [Kovari 2004b]
- Mg2+ (dependent on); Plasmodium falciparum [McCarthy 2009]
- Mg2+ (dependent on Mg2+ or Mn2+ for optimal activity, maximal activity at 25 mM Mg2+); Leishmania major [Camacho 2000]
- Mg2+ (dependent on, the energetic barrier of the reaction is 4fold higher when Mg2+ is depleted); Plasmodium falciparum [Quesada-Soriano 2008]
- Mg2+ (dialyzed enzyme is activated 2fold by 5 mM MgCl2, reverses inhibition by EDTA); Homo sapiens [Caradonna 1984]
- Mg2+ (enhances activity); Rattus norvegicus [Hokari 1982]
- Mg2+ (maximal activity in presence of 0.04 mM Mg2+); Homo sapiens [Williams 1979]
- Mg2+ (metalloenzyme, may contain Mg2+, Mn2+ or both); Drosophila melanogaster [Giroir 1987]
- Mg2+ (molar ratio of Mg2+ to tetrameric dUTPase is 0.08-0.1); Escherichia coli [Hoffmann 1987]
- Mg2+ (no requirement for Mg2+); Mus musculus, Escherichia coli [Grindey 1971, Shlomai 1978]
- Mg2+ (required); Homo sapiens, feline immunodeficiency virus, Methanocaldococcus jannaschii, Saccharomyces cerevisiae, Trypanosoma cruzi, Drosophila melanogaster, Escherichia coli, Trypanosoma brucei, Sulfolobus virus STSV2, Mycobacterium tuberculosis, white spot syndrome virus, African swine fever virus [Wist 1979, Wagaman 1993, Huffman 2003, Han 2001, Bernier-Villamor 2002, Takacs 2004, Barabas 2004, Mustafi 2003, Harkiolaki 2004, Stout 2004, Toth 2007, Castillo-Acosta 2008, Zhu 2014, Nagy 2016, Zang 2018, Li 2019a]
- Mg2+ (required for activity); Methanocaldococcus jannaschii [Siggaard 2009]
- Mg2+ (required for full activity, In the absence of divalent cations, dUTPase retains about 50% of the catalytic rate observed in the presence of Mg2+); Homo sapiens, Mycobacterium tuberculosis [Takacs 2010]
- Mg2+ (required for stabilization of the active form of the enzyme); Mycobacterium tuberculosis [Chan 2004]
- Mg2+ (required, Mg2+ plays a role mainly in substrate binding); Human gammaherpesvirus 4 [Freeman 2009]
- Mg2+ (required, best divalent cation); Spbetavirus SPbeta [Persson 2005]
- Mg2+ (required, binding structure, overview); Mycobacterium tuberculosis [Varga 2008]
- Mg2+ (required, modulates conformation of the enzyme); Drosophila melanogaster [Kovari 2004a]
- Mg2+ (required, no activity in the absence of Mg2+); Leishmania major [Hidalgo-Zarco 2001]
- Mg2+ (required, three ions per subunit); Campylobacter jejuni [Moroz 2004]
- Mg2+ (slight stimulation at low concentrations of dUTP, no stimulation at concentrations of dUTP above 0.1 mM); Escherichia coli [Bertani 1963]
- Mg2+ (stimulates, enzyme also exhibits activity in absence of divalent cations); Homo sapiens [Williams 1984b]
- Mg2+ (strictly dependent on a bivalent metal cation like Mg2+ which supports the highest rate of dUTP hydrolysis); Saccharomyces cerevisiae [Tchigvintsev 2011]
- Mg2+ binding structure, Mg2+ does not bind in the active site; Human gammaherpesvirus 4 [Tarbouriech 2006]
- Mn2+ (Mg2+, Mn2+ or Zn2+ required for enzyme function); Allium cepa [Pardo 1990]
- Mn2+ (activates to 68% of the activity with Mg2+); Spbetavirus SPbeta [Persson 2005]
- Mn2+ (can partially replace Mg2+, causes increase in Km); Leishmania major [Hidalgo-Zarco 2001]
- Mn2+ (can replace for Mg2+); Escherichia coli [Mustafi 2003]
- Mn2+ (can substitute the physiological cofactor Mg2+, however the kcat is significantly reduced compared to dUTP-Mg2+); Plasmodium falciparum [Quesada-Soriano 2008]
- Mn2+ (cofactor); Mycobacterium tuberculosis [Ramalho 2011]
- Mn2+ (dependent on Mg2+ or Mn2+ for optimal activity); Leishmania major [Camacho 2000]
- Mn2+ (metalloenzyme, may contain Mg2+, Mn2+ or both); Drosophila melanogaster [Giroir 1987]
- Mn2+ (strictly dependent on a bivalent metal cation like Mn2+); Saccharomyces cerevisiae [Tchigvintsev 2011]
- NaCl (maximal activity at 0.1 M); Plasmodium falciparum [Quesada-Soriano 2008]
- Ni2+ (activates to 49% of the activity with Mg2+); Spbetavirus SPbeta [Persson 2005]
- Ni2+ (strictly dependent on a bivalent metal cation like Ni2+); Saccharomyces cerevisiae [Tchigvintsev 2011]
- VO2+ (results a higher activity than Mg2+ or Mn2+); Escherichia coli [Mustafi 2003]
- Zn2+ (0.5 mM, stimulates by 7%); Drosophila melanogaster [Giroir 1987]
- Zn2+ (Mg2+, Mn2+ or Zn2+ required for enzyme function); Allium cepa [Pardo 1990]
- Zn2+ (appears to be essential for activity); Escherichia coli [Shlomai 1978]
- Zn2+ (strictly dependent on a bivalent metal cation like Zn2+); Saccharomyces cerevisiae [Tchigvintsev 2011]

Activators (+):
- 2-mercaptoethanol (50-500 mM, 25% stimulation); Bacillus subtilis [Price 1975]
- bis(acetylacetonato)oxovanadium(IV); Escherichia coli [Mustafi 2003]

Inhibitors (-):
- binding of alpha,beta-imino-dUTP does not induce allosteric conformational changes and does not protect the enzyme against tryptic digestion; Escherichia coli [Kovari 2004b]
- computational docking of small molecules structures to the enzyme for inhibitor development, overview; Trypanosoma cruzi [McCarthy 2006]
- design and synthesis of tert-butyl diphenyl silyl uracil acetamides inhibitors, molecular modelling, overview; Plasmodium falciparum [McCarthy 2009]
- diphosphate has no effect on activity; Leishmania major [Hidalgo-Zarco 2001]
- enzyme inhibitor development by high-throughput screening of triskelion libraries, a uracil-aldehyde ligand is covalently tethered to one position of a trivalent alkyloxyamine linker via an oxime linkage, and then the vacant linker positions are derivatized with a library of aldehydes, screening of triskelion oximes for inhibitory potency, overview; Homo sapiens [Jiang 2006]
- fast screening for binding of potential inhibitors to the active site; Mycobacterium tuberculosis [Varga 2008]
- growth inhibition potency in vitro, overview, molecular docking modeling study; Plasmodium falciparum [Nguyen 2006]
- inhibitor in vivo activity against the parasite, overview; Homo sapiens, Leishmania donovani, Leishmania major, Plasmodium falciparum [Nguyen 2005]
- no inhibition by dTTp, dGTP, dATP, and dCTP; Paramecium bursaria Chlorella virus 1 [Zhang 2005]
- programmed cell death protein 4 downregulates dUTPase in certain cell types, overview; Homo sapiens [Lankat-Buttgereit 2008]
- several dUMP analogues with substituents at the 3'- or 5'-positions show poor inhibitory activity; Campylobacter jejuni [Musso-Buendia 2009]
- the enzyme is not inhibited by 3'-azido-2',3'-dideoxy-UTP; equine infectious anemia virus, Homo sapiens [Palmen 2010]
- the enzyme possesses a specific tryptic cleavage site Arg132-Ile133 20 A far from the active site of the enzyme, the enzyme is protected against tryptic digestion by binding alpha,beta-imino-dUTP which induces an allosteric conformational change within the central threefold channel of the homotrimer; Drosophila melanogaster [Kovari 2004b]
- the wild type enzyme is not inhibited by staphylococcal repressor StlSaPIbov1 protein; Escherichia coli [Benedek 2019]
- (E)-3-(2,2-difluoroethoxy)-N-(7-(2,4-dioxo-3,4-dihydropyrimidin-1(2H)-yl)-2-methylhept-5-en-2-yl)benzenesulfonamide; Homo sapiens [Miyahara 2012]
- (E)-3-(cyclopentyloxy)-N-(7-(2,4-dioxo-3,4-dihydropyrimidin-1(2H)-yl)-2-methylhept-5-en-2-yl)benzenesulfonamide; Homo sapiens [Miyahara 2012]
- (E)-3-(cyclopropylmethoxy)-N-(7-(2,4-dioxo-3,4-dihydropyrimidin-1(2H)-yl)-2-methylhept-5-en-2-yl)benzenesulfonamide; Homo sapiens [Miyahara 2012]
- (E)-N-(7-(2,4-dioxo-3,4-dihydropyrimidin-1(2H)-yl)-2-methylhept-5-en-2-yl)-3-methoxybenzenesulfonamide; Homo sapiens [Miyahara 2012]
- (E)-N-(7-(2,4-dioxo-3,4-dihydropyrimidin-1(2H)-yl)-2-methylhept-5-en-2-yl)benzenesulfonamide; Homo sapiens [Miyahara 2012]
- (R)-1-(3-(2-(hydroxydiphenylmethyl)-pyrrolidin-1-ylsulfonyl)propyl)pyrimidine-2,4(1H,3H)-dione; Homo sapiens [Miyakoshi 2012]
- (R)-1-(4-(2-(hydroxydiphenylmethyl)-pyrrolidin-1-yl)-4-oxobutyl)pyrimidine-2,4(1H,3H)-dione; Homo sapiens [Miyakoshi 2012]
- (R)-N-(1-(3-(2,2-difluoroethoxy)phenyl)ethyl)-4-((2,4-dioxo-3,4-dihydropyrimidin-1(2H)-yl)methyl)benzenesulfonamide; Homo sapiens [Miyahara 2012]
- (R)-N-(1-(3-(cyclopentyloxy)phenyl)ethyl)-4-((2,4-dioxo-3,4-dihydropyrimidin-1(2H)-yl)methyl)benzenesulfonamide; Homo sapiens [Miyahara 2012]
- (R)-N-(1-(3-(cyclopropylmethoxy)phenyl)ethyl)-4-((2,4-dioxo-3,4-dihydropyrimidin-1(2H)-yl)methyl)-benzenesulfonamide; Homo sapiens [Miyahara 2012]
- (R,E)-N-(1-(3-(2,2-difluoroethoxy)phenyl)ethyl)-5-(2,4-dioxo-3,4-dihydropyrimidin-1(2H)-yl)pent-3-ene-1-sulfonamide; Homo sapiens [Miyahara 2012]
- (R,E)-N-(1-(3-(cyclopentyloxy)phenyl)ethyl)-5-(2,4-dioxo-3,4-dihydropyrimidin-1(2H)-yl)pent-3-ene-1-sulfonamide; Homo sapiens [Miyahara 2012]
- (R,E)-N-(1-(3-(cyclopropylmethoxy)phenyl)ethyl)-5-(2,4-dioxo-3,4-dihydropyrimidin-1(2H)-yl)pent-3-ene-1-sulfonamide; Homo sapiens [Miyahara 2012]
- (S)-1-(4-(2-(hydroxydiphenylmethyl)-pyrrolidin-1-yl)-4-oxobutyl)pyrimidine-2,4(1H,3H)-dione; Homo sapiens [Miyakoshi 2012]
- 1,10-phenanthroline; Drosophila melanogaster, Vaccinia virus [Giroir 1987, Roseman 1996]
- 1,10-phenanthroline (50 mM, 30% inhibition); Homo sapiens [Ingraham 1982]
- 1-(2-amido-4-trityloxybutyl)uracil; Plasmodium falciparum [Baragana 2011]
- 1-(2-dimethylamido-4-trityloxybutyl)uracil; Plasmodium falciparum [Baragana 2011]
- 1-(2-morpholinamido-4-trityloxybutyl)uracil; Plasmodium falciparum [Baragana 2011]
- 1-(3-[[(2S)-2-[hydroxy[bis(2-methoxyphenyl)]methyl]pyrrolidin-1-yl]sulfonyl]propyl)pyrimidine-2,4(1H,3H)-dione; Homo sapiens [Miyakoshi 2012]
- 1-(3-[[(2S)-2-[hydroxy[bis(3-methoxyphenyl)]methyl]pyrrolidin-1-yl]sulfonyl]propyl)pyrimidine-2,4(1H,3H)-dione; Homo sapiens [Miyakoshi 2012]
- 1-(3-tert-butyldimethylsilyloxypropyl)uracil; Homo sapiens, Plasmodium falciparum [Nguyen 2006]
- 1-(3-triphenylsilyloxypropyl)uracil; Homo sapiens, Plasmodium falciparum [Nguyen 2006]
- 1-(3-tritylaminopropyl)uracil; Homo sapiens, Plasmodium falciparum [Nguyen 2006]
- 1-(3-trityloxypropyl)uracil; Homo sapiens, Plasmodium falciparum [Nguyen 2006]
- 1-(4-[(2S)-2-[bis(3-chlorophenyl)(hydroxy)methyl]pyrrolidin-1-yl]-4-oxobutyl)pyrimidine-2,4(1H,3H)-dione; Homo sapiens [Miyakoshi 2012]
- 1-(4-[(2S)-2-[bis(3-fluorophenyl)(hydroxy)methyl]pyrrolidin-1-yl]-4-oxobutyl)pyrimidine-2,4(1H,3H)-dione; Homo sapiens [Miyakoshi 2012]
- 1-(4-[(2S)-2-[bis(4-chlorophenyl)(hydroxy)methyl]pyrrolidin-1-yl]-4-oxobutyl)pyrimidine-2,4(1H,3H)-dione; Homo sapiens [Miyakoshi 2012]
- 1-(4-[(2S)-2-[bis(4-fluorophenyl)(hydroxy)methyl]pyrrolidin-1-yl]-4-oxobutyl)pyrimidine-2,4(1H,3H)-dione; Homo sapiens [Miyakoshi 2012]
- 1-(5-triphenylsilyloxypentyl)uracil; Homo sapiens, Plasmodium falciparum [Nguyen 2006]
- 1-(5-tritylaminopentyl)uracil; Homo sapiens, Plasmodium falciparum [Nguyen 2006]
- 1-(5-trityloxypentyl)uracil; Homo sapiens, Plasmodium falciparum [Nguyen 2006]
- 1-[(1E,8E)-5-([[(E)-(3,4-dihydroxy-5-methoxybenzylidene)amino]oxy]methyl)-1-(3,4-dihydroxy-5-methoxyphenyl)-3,7-dioxa-2,8-diazadeca-1,8-dien-10-yl]pyrimidine-2,4(1H,3H)-dione; Homo sapiens [Miyakoshi 2012]
- 1-[(1Z,8E)-5-([[(E)-(3,4-dihydroxy-5-methoxybenzylidene)amino]oxy]methyl)-1-(3,4-dihydroxy-5-methoxyphenyl)-3,7-dioxa-2,8-diazadeca-1,8-dien-10-yl]pyrimidine-2,4(1H,3H)-dione; Homo sapiens [Miyahara 2012]
- 1-[(2E)-4-(trityloxy)but-2-en-1-yl]pyrimidine-2,4(1H,3H)-dione; Plasmodium falciparum [Recio 2011]
- 1-[(2R,5S)-5-([[tert-butyl(diphenyl)silyl]oxy]methyl)-2,5-dihydrofuran-2-yl]pyrimidine-2,4(1H,3H)-dione; Plasmodium falciparum [Recio 2011]
- 1-[(2R,5S)-5-[(trityloxy)methyl]-2,5-dihydrofuran-2-yl]pyrimidine-2,4(1H,3H)-dione; Plasmodium falciparum [Recio 2011]
- 1-[(E)-4-trityloxy-2-butenyl]uracil; Homo sapiens, Plasmodium falciparum [Nguyen 2006]
- 1-[(Z)-4-trityloxy-2-butenyl]uracil; Homo sapiens, Plasmodium falciparum [Nguyen 2006]
- 1-[2-(acetamido)-4-(tert-butyldiphenylsilyloxy)butyl]uracil; Plasmodium falciparum [Baragana 2011]
- 1-[2-(acetamido)-4-(triphenylmethyl)aminobutyl]uracil; Plasmodium falciparum [Baragana 2011]
- 1-[2-(azidomethyl)-4-(trityloxy)butyl]uracil; Homo sapiens, Plasmodium falciparum [Nguyen 2006]
- 1-[2-(carbobenzoxymethyl)-4-(triphenylmethyl)aminobutyl]uracil; Plasmodium falciparum [Baragana 2011]
- 1-[2-(carboethoxyethylamido)-4-trityloxybutyl]uracil; Plasmodium falciparum [Baragana 2011]
- 1-[2-(carboxy)-4-(tert-butyldiphenylsilyloxy)butyl]uracil; Plasmodium falciparum [Baragana 2011]
- 1-[2-(carboxy)-4-(triphenylmethyl)aminobutyl]uracil; Plasmodium falciparum [Baragana 2011]
- 1-[2-(carboxyethylamido)-4-trityloxybutyl]uracil; Plasmodium falciparum [Baragana 2011]
- 1-[2-(diethylamido)-4-(tert-butyldiphenylsilyloxy)butyl]uracil; Plasmodium falciparum [Baragana 2011]
- 1-[2-(ethylamido)-4-(tert-butyldiphenylsilyloxy) butyl]uracil; Plasmodium falciparum [Baragana 2011]
- 1-[2-(hydroxyethylamido)-4-trityloxybutyl]uracil; Plasmodium falciparum [Baragana 2011]
- 1-[2-(hydroxymethyl)-4-(trityloxy)butyl]uracil; Homo sapiens, Plasmodium falciparum [Nguyen 2006]
- 1-[2-(methoxyethylamido)-4-trityloxybutyl]uracil; Plasmodium falciparum [Baragana 2011]
- 1-[2-(methylamido)-4-(tert-butyldiphenylsilyloxy)butyl]uracil; Plasmodium falciparum [Baragana 2011]
- 1-[2-(N,N-dimethylaminoethylamido)-4-trityloxybutyl]uracil; Plasmodium falciparum [Baragana 2011]
- 1-[2-(N-benzyloxycarbonylpiperazinamido)-4-(tert-butyldiphenylsilyloxy)butyl]uracil; Plasmodium falciparum [Baragana 2011]
- 1-[2-(N-methylpiperazine)amido-4-trityloxybutyl]uracil; Plasmodium falciparum [Baragana 2011]
- 1-[2-(tert-butyldiphenylsilyloxyethylamido)-4-trityloxybutyl]uracil; Plasmodium falciparum [Baragana 2011]
- 1-[2-(trityloxy)ethoxymethyl]uracil; Homo sapiens, Plasmodium falciparum [Nguyen 2006]
- 1-[3-(4-benzylpiperidin-1-yl)-3-oxopropyl]pyrimidine-2,4(1H,3H)-dione; Homo sapiens [Miyakoshi 2012]
- 1-[3-([(2R)-2-[hydroxy(diphenyl)methyl]pyrrolidin-1-yl]sulfonyl)propyl]pyrimidine-2,4(1H,3H)-dione; Homo sapiens [Miyakoshi 2012]
- 1-[3-([(2S)-2-[bis(3-fluorophenyl)(hydroxy)methyl]pyrrolidin-1-yl]sulfonyl)propyl]pyrimidine-2,4(1H,3H)-dione; Homo sapiens [Miyakoshi 2012]
- 1-[3-([(2S)-2-[bis(4-fluorophenyl)(hydroxy)methyl]pyrrolidin-1-yl]sulfonyl)propyl]pyrimidine-2,4(1H,3H)-dione; Homo sapiens [Miyakoshi 2012]
- 1-[3-(benzhydrylaminocarbonyl)propyl]uracil (1429fold selectivity over human enzyme); Plasmodium falciparum [Hampton 2013]
- 1-[3-(tritylamino)propyl]pyrimidine-2,4(1H,3H)-dione; Plasmodium falciparum [Recio 2011]
- 1-[3-(tritylaminocarbonyl)propyl]uracil (4545fold selectivity over human enzyme); Plasmodium falciparum [Hampton 2013]
- 1-[3-[(2S)-2-(diphenylmethyl)pyrrolidin-1-yl]-3-oxopropyl]pyrimidine-2,4(1H,3H)-dione; Homo sapiens [Miyakoshi 2012]
- 1-[4-(tert-butoxycarbonylamino)-3-(trityloxymethyl)butyl]uracil; Homo sapiens, Plasmodium falciparum [Nguyen 2006]
- 1-[4-[(2S)-2-(diphenylmethyl)pyrrolidin-1-yl]-4-oxobutyl]pyrimidine-2,4(1H,3H)-dione; Homo sapiens [Miyakoshi 2012]
- 1-[4-[(2S)-2-[bis[2-(benzyloxy)phenyl](hydroxy)methyl]pyrrolidin-1-yl]-4-oxobutyl]pyrimidine-2,4(1H,3H)-dione; Homo sapiens [Miyakoshi 2012]
- 1-[4-[(2S)-2-[bis[3-(benzyloxy)phenyl](hydroxy)methyl]pyrrolidin-1-yl]-4-oxobutyl]pyrimidine-2,4(1H,3H)-dione; Homo sapiens [Miyakoshi 2012]
- 1-[4-[(2S)-2-[bis[4-(benzyloxy)phenyl](hydroxy)methyl]pyrrolidin-1-yl]-4-oxobutyl]pyrimidine-2,4(1H,3H)-dione; Homo sapiens [Miyakoshi 2012]
- 1-[4-[(2S)-2-[hydroxy[di(thiophen-3-yl)]methyl]pyrrolidin-1-yl]-4-oxobutyl]pyrimidine-2,4(1H,3H)-dione; Homo sapiens [Miyakoshi 2012]
- 1-[4-acetoxy-3-(tritylaminomethyl)butyl]uracil; Homo sapiens, Plasmodium falciparum [Nguyen 2006]
- 1-[4-hydroxy-2-(trityloxymethyl)butyl]uracil; Homo sapiens, Plasmodium falciparum [Nguyen 2006]
- 1-[4-hydroxy-3-(tritylaminomethyl)butyl]uracil; Homo sapiens, Plasmodium falciparum [Nguyen 2006]
- 1-[4-hydroxy-3-[(tritylamino)methyl]butyl]pyrimidine-2,4(1H,3H)-dione; Plasmodium falciparum [Recio 2011]
- 1-[6-(tritylamino)hexyl]pyrimidine-2,4(1H,3H)-dione; Plasmodium falciparum [Recio 2011]
- 1-[[2-(trityloxy)ethoxy]methyl]pyrimidine-2,4(1H,3H)-dione; Plasmodium falciparum, Homo sapiens [Recio 2011, Miyakoshi 2012, Miyahara 2012]
- 1-[N-(2-triphenylmethylaminoethyl)-acetamide]uracil; Plasmodium falciparum [McCarthy 2009]
- 1-[N-(3-triphenylmethylaminopropyl)-acetamide]uracil; Plasmodium falciparum [McCarthy 2009]
- 1-[N-(4-triphenylmethylaminobutyl)-acetamide]uracil; Plasmodium falciparum [McCarthy 2009]
- 1-[N-(triphenylmethyl) diaminodi(n-propyl) acetamide]uracil; Plasmodium falciparum [McCarthy 2009]
- 1-[N-(triphenylmethylaminoethyl)-N-(aminoethyl) acetamide]uracil; Plasmodium falciparum [McCarthy 2009]
- 1-[N-hydroxyethyl-N-(triphenylmethylamino) ethyl-acetamide]uracil; Plasmodium falciparum [McCarthy 2009]
- 2',3',5'-trideoxy-3'-fluoro-5'-(tritylamino)uridine (activity against the parasites with IC50: 0.0053 mM); Plasmodium falciparum [Whittingham 2005]
- 2',3'-didehydro-2',3'-dideoxyuridine 5'-diphenyl phosphate; Homo sapiens, Leishmania donovani, Leishmania major, Plasmodium falciparum [Nguyen 2005]
- 2',3'-dideoxy-3'-fluoro-5'-O-trityluridine; Plasmodium falciparum [Recio 2011]
- 2',3'-dideoxy-3'-fluoro-5'-O-trityluridine (activity against the parasites with IC50: 0.0020 mM, binding structure involving Tyr112, Ile117, Ile108, and Asn103, overview); Plasmodium falciparum [Whittingham 2005]
- 2',5'-dideoxy-5'-(tritylamino)uridine; Plasmodium falciparum [Recio 2011]
- 2',5'-dideoxy-5'-(tritylamino)uridine (activity against the parasites with IC50: 0.0045 mM); Plasmodium falciparum [Whittingham 2005]
- 2',5'-dideoxyuridine 5'-N-diphenylphosphoramidate; Homo sapiens, Leishmania donovani, Leishmania major, Plasmodium falciparum [Nguyen 2005]
- 2'-deoxy-5'-O-(triphenylsilyl)uridine (activity against the parasites with IC50: 0.0011 mM); Plasmodium falciparum [Whittingham 2005]
- 2'-deoxy-5'-O-[tris(1-methylethoxy)silyl]uridine (activity against the parasites with IC50: 0.013 mM); Plasmodium falciparum [Whittingham 2005]
- 2'-deoxy-5'-O-trityluridine; Homo sapiens [Miyakoshi 2012]
- 2'-deoxy-5'-O-trityluridine (activity against the parasites with IC50: 0.006 mM); Plasmodium falciparum [Whittingham 2005]
- 2'-deoxy-5'-phenylmethylaminouracil; Homo sapiens [Musso-Buendia 2009]
- 2'-deoxy-5'-triphenylmethanyluracil; Homo sapiens [Musso-Buendia 2009]

Enzyme: EC 3.6.1.23: dUTP diphosphatase.

References:
[Bertani 1963] Bertani, L.E.; Haeggmark, A.; Reichard, P. Enzymatic synthesis of deoxyribonucleotides. II. Formation and interconversion of deoxyuridine phosphates (1963), J. Biol. Chem., 238, 3407-3413.
[Grindey 1971] Grindey, G.B.; Nichol, Ch.A. Mammalian deoxyuridine 5-triphosphate pyrophosphatase (1971), Biochim. Biophys. Acta, 240, 180-183.
[Price 1975] Price, A.R.; Frato, J. Bacillus subtilis deoxyuridinetriphosphatase and its bacteriophage PBS2-induced inhibitor (1975), J. Biol. Chem., 250, 8804-8811.
[Shlomai 1978] Shlomai, J.; Kornberg, A. Deoxyuridine triphosphatase of Escherichia coli. Purification, properties, and use as a reagent to reduce uracil incorporation into DNA (1978), J. Biol. Chem., 253, 3305-3312.
[Williams 1979] Williams, M.V.; Cheng, Y. Human deoxyuridine triphosphate nucleotidohydrolase. Purification and characterization of the deoxyuridine triphosphate nucleotidohydrolase from acute lymphocytic leukemia (1979), J. Biol. Chem., 254, 2897-2901.
[Wist 1979] Wist, E. Partial purification of deoxyuridine triphosphate nucleotidohydrolase and its effect on DNA synthesis in isolated HeLa cell nuclei (1979), Biochim. Biophys. Acta, 565, 98-106.
[Hokari 1982] Hokari, S.; Sakagishi, Y.; Tsukada, K. Enhanced activity of deoxyuridine 5'-triphosphatase in regenerating rat liver (1982), Biochem. Biophys. Res. Commun., 108, 95-101.
[Ingraham 1982] Ingraham, H.A.; Goulian, M. Deoxyuridine triphosphatase: a potential site of interaction with pyrimidine nucleotide analogues (1982), Biochem. Biophys. Res. Commun., 109, 746-752.
[Caradonna 1984] Caradonna, S.J.; Adamkiewicz, D.M. Purification and properties of the deoxyuridine triphosphate nucleotidohydrolase enzyme derived from HeLa S3 cells. Comparison to a distinct dUTP nucleotidohydrolase induced in herpes simplex virus-infected HeLa S3 cells (1984), J. Biol. Chem., 259, 5459-5464.
[Williams 1984b] Williams, M.V. Deoxyuridine triphosphate nucleotidohydrolase induced by herpes simplex virus type 1. Purification and characterization of induced enzyme (1984), J. Biol. Chem., 259, 10080-10084.
[Giroir 1987] Giroir, L.E.; Deutsch, W.A. Drosophila deoxyuridine triphosphatase. Purification and characterization (1987), J. Biol. Chem., 262, 130-134.
[Hoffmann 1987] Hoffmann, I.; Widstroem, J.; Zeppezauer, M.; Nyman, P.O. Overproduction and large-scale preparation of deoxyuridine triphosphate nucleotidohydrolase from Escherichia coli (1987), Eur. J. Biochem., 164, 45-51.
[Camacho 2000] Camacho, A.; Hilgado-Zarco, F.; Bernier-Villamor, V.; Ruiz-PeæRez, L.M.; Gonzalez-Pacanowska, D. Properties of Leishmania major dUTP nucleotidohydrolase, a distinct nucleotide-hydrolysing enzyme in kinetoplastids (2000), Biochem. J., 346, 163-168.
[Larsson 1996b] Larsson, G.; Nyman, P.O.; Kvassman, J.O. Kinetic characterization of dUTPase from Escherichia coli (1996), J. Biol. Chem., 271, 24010-24016.
[Roseman 1996] Roseman, N.A.; Evans, R.K.; Mayer, E.L.; Rossi, M.A.; Slabaugh, M.B. Purification and characterization of the vaccinia virus deoxyuridine triphosphatase expressed in Escherichia coli (1996), J. Biol. Chem., 271, 23506-23511.
[Wagaman 1993] Wagaman, P.C.; Hasselkus-Light, C.S.; Henson, M.; Lerner, D.L.; Phillips, T.R.; Elder, J.H. Molecular cloning and characterization of deoxyuridine triphosphatase from feline immunodeficiency virus (FIV) (1993), Virology, 196, 451-457.
[Pardo 1990] Pardo, E.G.; Gutierrez, C Cell cycle-and differentiation stage-dependent variation of dUTPase activity in higher plant cells (1990), Exp. Cell Res., 186, 90-98.
[Huffman 2003] Huffman, J.L.; Li, H.; White, R.H.; Tainer, J.A. Structural basis for recognition and catalysis by the bifunctional dCTP deaminase and dUTPase from Methanococcus jannaschii (2003), J. Mol. Biol., 331, 885-896.
[Han 2001] Han, B.W.; Lee, J.Y.; Yang, J.K.; Lee, B.I.; Suh, S.W. Crystallization and preliminary X-ray crystallographic analysis of deoxyuridine triphosphate nucleotidohydrolase from Saccharomyces cerevisiae (2001), Acta Crystallogr. Sect. D, 57, 1147-1149.
[Bernier-Villamor 2002] Bernier-Villamor, V.; Camacho, A.; Hidalgo-Zarco, F.; Perez, J.; Ruiz-Perez, L.M.; Gonzalez-Pacanowska, D. Characterization of deoxyuridine 5'-triphosphate nucleotidohydrolase from Trypanosoma cruzi (2002), FEBS Lett., 526, 147-150.
[Takacs 2004] Takacs, E.; Grolmusz, V.K.; Vertessy, B.G. A tradeoff between protein stability and conformational mobility in homotrimeric dUTPases (2004), FEBS Lett., 566, 48-54.
[Kovari 2004a] Kovari, J.; Barabas, O.; Takacs, E.; Bekesi, A.; Dubrovay, Z.; Pongracz, V.; Zagyva, I.; Imre, T.; Szabo, P.; Vertessy, B.G. Altered active site flexibility and a structural metal-binding site in eukaryotic dUTPase: kinetic characterization, folding, and crystallographic studies of the homotrimeric Drosophila enzyme (2004), J. Biol. Chem., 279, 17932-17944.
[Barabas 2004] Barabas, O.; Pongracz, V.; Kovari, J.; Wilmanns, M.; Vertessy, B.G. Structural insights into the catalytic mechanism of phosphate ester hydrolysis by dUTPase (2004), J. Biol. Chem., 279, 42907-42915.
[Chan 2004] Chan, S.; Segelke, B.; Lekin, T.; Krupka, H.; Cho, U.S.; Kim, M.Y.; So, M.; Kim, C.Y.; Naranjo, C.M.; Rogers, Y.C.; Park, M.S.; Waldo, G.S.; Pashkov, I.; Cascio, D.; Perry, J.L.; Sawaya, M.R. Crystal structure of the Mycobacterium tuberculosis dUTPase: insights into the catalytic mechanism (2004), J. Mol. Biol., 341, 503-517.
[Moroz 2004] Moroz, O.V.; Harkiolaki, M.; Galperin, M.Y.; Vagin, A.A.; Gonzalez-Pacanowska, D.; Wilson, K.S. The crystal structure of a complex of Campylobacter jejuni dUTPase with substrate analogue sheds light on the mechanism and suggests the "basic module" for dimeric d(C/U)TPases (2004), J. Mol. Biol., 342, 1583-1597.
[Mustafi 2003] Mustafi, D.; Bekesi, A.; Vertessy, B.G.; Makinen, M.W. Catalytic and structural role of the metal ion in dUTP pyrophosphatase (2003), Proc. Natl. Acad. Sci. USA, 100, 5670-5675.
[Hidalgo-Zarco 2001] Hidalgo-Zarco, F.; Camacho, A.G.; Bernier-Villamor, V.; Nord, J.; Ruiz-Perez, L.M.; Gonzalez-Pacanowska, D. Kinetic properties and inhibition of the dimeric dUTPase-dUDPase from Leishmania major (2001), Protein Sci., 10, 1426-1433.
[Harkiolaki 2004] Harkiolaki, M.; Dodson, E.J.; Bernier-Villamor, V.; Turkenburg, J.P.; Gonzalez-Pacanowska, D.; Wilson, K.S. The crystal structure of Trypanosoma cruzi dUTPase reveals a novel dUTP/dUDP binding fold (2004), Structure, 12, 41-53.
[Studebaker 2005] Studebaker, A.W.; Lafuse, W.P.; Kloesel, R.; Williams, M.V. Modulation of human dUTPase using small interfering RNA (2005), Biochem. Biophys. Res. Commun., 327, 306-310.
[Dominguez-Perez 2004] Dominguez-Perez, I.; Tellez-Sanz, R.; Leal, I.; Ruiz-Perez, L.M.; Gonzalez-Pacanowska, D.; Garcia-Fuentes, L. Calorimetric determination of thermodynamic parameters of 2-dUMP binding to Leishmania major dUTPase (2004), Biochim. Biophys. Acta, 1702, 33-40.
[Nguyen 2005] Nguyen, C.; Kasinathan, G.; Leal-Cortijo, I.; Musso-Buendia, A.; Kaiser, M.; Brun, R.; Ruiz-Perez, L.M.; Johansson, N.G.; Gonzalez-Pacanowska, D.; Gilbert, I.H. Deoxyuridine triphosphate nucleotidohydrolase as a potential antiparasitic drug target (2005), J. Med. Chem., 48, 5942-5954.
[Nguyen 2006] Nguyen, C.; Ruda, G.F.; Schipani, A.; Kasinathan, G.; Leal, I.; Musso-Buendia, A.; Kaiser, M.; Brun, R.; Ruiz-Perez, L.M.; Sahlberg, B.L.; Johansson, N.G.; Gonzalez-Pacanowska, D.; Gilbert, I.H. Acyclic nucleoside analogues as inhibitors of Plasmodium falciparum dUTPase (2006), J. Med. Chem., 49, 4183-4195.
[Zhang 2005] Zhang, Y.; Moriyama, H.; Homma, K.; Van Etten, J.L. Chlorella virus-encoded deoxyuridine triphosphatases exhibit different temperature optima (2005), J. Virol., 79, 9945-9953.
[Kovari 2004b] Kovari, J.; Imre, T.; Szabo, P.; Vertessy, B.G. Mechanistic studies of dUTPases (2004), Nucleosides Nucleotides Nucleic Acids, 23, 1475-1479.
[Persson 2005] Persson, R.; McGeehan, J.; Wilson, K.S. Cloning, expression, purification, and characterisation of the dUTPase encoded by the integrated Bacillus subtilis temperate bacteriophage SPbeta (2005), Protein Expr. Purif., 42, 92-99.
[Stout 2004] Stout, C.D. Induced fit, drug design, and dUTPase (2004), Structure, 12, 2-3.
[Whittingham 2005] Whittingham, J.L.; Leal, I.; Nguyen, C.; Kasinathan, G.; Bell, E.; Jones, A.F.; Berry, C.; Benito, A.; Turkenburg, J.P.; Dodson, E.J.; Perez, L.M.; Wilkinson, A.J.; Johansson, N.G.; Brun, R.; Gilbert, I.H.; Pacanowska, D.G.; Wilson, K.S. dUTPase as a platform for antimalarial drug design: structural basis for the selectivity of a class of nucleoside inhibitors (2005), Structure, 13, 329-338.
[Tarbouriech 2006] Tarbouriech, N.; Buisson, M.; Seigneurin, J.; Cusack, S.; Burmeister, W.P. The monomeric dUTPase from Epstein-Barr virus mimics trimeric dUTPases (2006), Structure, 14, 623.
[Lankat-Buttgereit 2008] Lankat-Buttgereit, B.; Lenschen, B.; Schmidt, H.; Goeke, R. The action of Pdcd4 may be cell type specific: evidence that reduction of dUTPase levels might contribute to its tumor suppressor activity in Bon-1 cells (2008), Apoptosis, 13, 157-164.
[Varga 2008] Varga, B.; Barabas, O.; Takacs, E.; Nagy, N.; Nagy, P.; Vertessy, B.G. Active site of mycobacterial dUTPase: structural characteristics and a built-in sensor (2008), Biochem. Biophys. Res. Commun., 373, 8-13.
[Kajimoto 2008] Kajimoto, S.; Horie, M.; Manabe, H.; Masuda, Y.; Shibayama-Imazu, T.; Nakajo, S.; Gong, X.F.; Obama, T.; Itabe, H.; Nakaya, K. A tyrosine kinase inhibitor, beta-hydroxyisovalerylshikonin, induced apoptosis in human lung cancer DMS114 cells through reduction of dUTP nucleotidohydrolase activity (2008), Biochim. Biophys. Acta, 1782, 41-50.
[Jiang 2006] Jiang, Y.L.; Chung, S.; Krosky, D.J.; Stivers, J.T. Synthesis and high-throughput evaluation of triskelion uracil libraries for inhibition of human dUTPase and UNG2 (2006), Bioorg. Med. Chem., 14, 5666-5672.
[McCarthy 2006] McCarthy, O.K.; Schipani, A.; Buendia, A.M.; Ruiz-Perez, L.M.; Kaiser, M.; Brun, R.; Pacanowska, D.G.; Gilbert, I.H. Design, synthesis and evaluation of novel uracil amino acid conjugates for the inhibition of Trypanosoma cruzi dUTPase (2006), Bioorg. Med. Chem. Lett., 16, 3809-3812.
[Varga 2007] Varga, B.; Barabas, O.; Kovari, J.; Toth, J.; Hunyadi-Gulyas, E.; Klement, E.; Medzihradszky, K.F.; Toelgyesi, F.; Fidy, J.; Vertessy, B.G. Active site closure facilitates juxtaposition of reactant atoms for initiation of catalysis by human dUTPase (2007), FEBS Lett., 581, 4783-4788.
[Toth 2007] Toth, J.; Varga, B.; Kovacs, M.; Malnasi-Csizmadia, A.; Vertessy, B.G. Kinetic mechanism of human dUTPase, an essential nucleotide pyrophosphatase enzyme (2007), J. Biol. Chem., 282, 33572-33582.
[Cho 2007] Cho, Y.; Lee, H.S.; Kim, Y.J.; Kang, S.G.; Kim, S.J.; Lee, J.H. Characterization of a dUTPase from the hyperthermophilic archaeon Thermococcus onnurineus NA1 and its application in polymerase chain reaction amplification (2007), Mar. Biotechnol., 9, 450-458.
[Kovari 2008] Kovari, J.; Barabas, O.; Varga, B.; Bekesi, A.; Toelgyesi, F.; Fidy, J.; Nagy, J.; Vertessy, B.G. Methylene substitution at the alpha-beta bridging position within the phosphate chain of dUDP profoundly perturbs ligand accommodation into the dUTPase active site (2008), Proteins, 71, 308-319.
[Vertessy 2009] Vertessy, B.G.; Toth, J. Keeping uracil out of DNA: physiological role, structure and catalytic mechanism of dUTPases (2009), Acc. Chem. Res., 42, 97-106.
[Palmen 2008] Palmen, L.G.; Becker, K.; Buelow, L.; Kvassman, J.O. A double role for a strictly conserved serine: further insights into the dUTPase catalytic mechanism (2008), Biochemistry, 47, 7863-7874.
[Quesada-Soriano 2008] Quesada-Soriano, I.; Leal, I.; Casas-Solvas, J.M.; Vargas-Berenguel, A.; Baron, C.; Ruiz-Perez, L.M.; Gonzalez-Pacanowska, D.; Garcia-Fuentes, L. Kinetic and thermodynamic characterization of dUTP hydrolysis by Plasmodium falciparum dUTPase (2008), Biochim. Biophys. Acta, 1784, 1347-1355.
[McCarthy 2009] McCarthy, O.; Musso-Buendia, A.; Kaiser, M.; Brun, R.; Ruiz-Perez, L.M.; Johansson, N.G.; Pacanowska, D.G.; Gilbert, I.H. Design, synthesis and evaluation of novel uracil acetamide derivatives as potential inhibitors of Plasmodium falciparum dUTP nucleotidohydrolase (2009), Eur. J. Med. Chem., 44, 678-688.
[Castillo-Acosta 2008] Castillo-Acosta, V.M.; Estevez, A.M.; Vidal, A.E.; Ruiz-Perez, L.M.; Gonzalez-Pacanowska, D. Depletion of dimeric all-alpha dUTPase induces DNA strand breaks and impairs cell cycle progression in Trypanosoma brucei (2008), Int. J. Biochem. Cell Biol., 40, 2901-2913.
[Musso-Buendia 2009] Musso-Buendia, J.A.; Vidal, A.E.; Kasinthan, G.; Nguyen, C.; Carrero-Lerida, J.; Ruiz-Perez, L.M.; Wilson, K.; Johansson, N.G.; Gilbert, I.H.; Gonzalez-Pacanowska, D. Kinetic properties and inhibition of the dimeric dUTPase-dUDPase from Campylobacter jejuni (2009), J. Enzyme Inhib. Med. Chem., 24, 111-116.
[Siggaard 2009] Siggaard, J.H.; Johansson, E.; Vognsen, T.; Helt, S.S.; Harris, P.; Larsen, S.; Willemoes, M. Concerted bifunctionality of the dCTP deaminase-dUTPase from Methanocaldococcus jannaschii: a structural and pre-steady state kinetic analysis (2009), Arch. Biochem. Biophys., 490, 42-49.
[Takacs 2010] Takacs, E.; Nagy, G.; Leveles, I.; Harmat, V.; Lopata, A.; Toth, J.; Vertessy, B.G. Direct contacts between conserved motifs of different subunits provide major contribution to active site organization in human and mycobacterial dUTPases (2010), FEBS Lett., 584, 3047-3054.
[Freeman 2009] Freeman, L.; Buisson, M.; Tarbouriech, N.; Van der Heyden, A.; Labbe, P.; Burmeister, W.P. The flexible motif V of Epstein-Barr virus deoxyuridine 5'-triphosphate pyrophosphatase is essential for catalysis (2009), J. Biol. Chem., 284, 25280-25289.
[Palmen 2010] Palmen, L.G.; Kvassman, J.O. Differential inhibition of homotrimeric dUTPases by the 3-azido derivative of dideoxy-UTP (2010), J. Enzyme Inhib. Med. Chem., 25, 146-150.
[Tchigvintsev 2011] Tchigvintsev, A.; Singer, A.U.; Flick, R.; Petit, P.; Brown, G.; Evdokimova, E.; Savchenko, A.; Yakunin, A.F. Structure and activity of the Saccharomyces cerevisiae dUTP pyrophosphatase DUT1, an essential housekeeping enzyme (2011), Biochem. J., 437, 243-253.
[Baragana 2011] Baragana, B.; McCarthy, O.; Sanchez, P.; Bosch-Navarrete, C.; Kaiser, M.; Brun, R.; Whittingham, J.L.; Roberts, S.M.; Zhou, X.X.; Wilson, K.S.; Johansson, N.G.; Gonzalez-Pacanowska, D.; Gilbert, I.H. beta-Branched acyclic nucleoside analogues as inhibitors of Plasmodium falciparum dUTPase (2011), Bioorg. Med. Chem., 19, 2378-2391.
[Recio 2011] Recio, E.; Musso-Buendia, A.; Vidal, A.E.; Ruda, G.F.; Kasinathan, G.; Nguyen, C.; Ruiz-Perez, L.M.; Gilbert, I.H.; Gonzalez-Pacanowska, D. Site-directed mutagenesis provides insights into the selective binding of trityl derivatives to Plasmodium falciparum dUTPase (2011), Eur. J. Med. Chem., 46, 3309-3314.
[Ramalho 2011] Ramalho, T.C.; Caetano, M.S.; Josa, D.; Luz, G.P.; Freitas, E.A.; da Cunha, E.F. Molecular modeling of Mycobacterium tuberculosis dUTpase: docking and catalytic mechanism studies (2011), J. Biomol. Struct. Dyn., 28, 907-917.
[Miyakoshi 2012] Miyakoshi, H.; Miyahara, S.; Yokogawa, T.; Chong, K.T.; Taguchi, J.; Endoh, K.; Yano, W.; Wakasa, T.; Ueno, H.; Takao, Y.; Nomura, M.; Shuto, S.; Nagasawa, H.; Fukuoka, M. Synthesis and discovery of N-carbonylpyrrolidine- or N-sulfonylpyrrolidine-containing uracil derivatives as potent human deoxyuridine triphosphatase inhibitors (2012), J. Med. Chem., 55, 2960-2969.
[Miyahara 2012] Miyahara, S.; Miyakoshi, H.; Yokogawa, T.; Chong, K.T.; Taguchi, J.; Muto, T.; Endoh, K.; Yano, W.; Wakasa, T.; Ueno, H.; Takao, Y.; Fujioka, A.; Hashimoto, A.; Itou, K.; Yamamura, K.; Nomura, M.; Nagasawa, H.; Shuto, S.; Fukuoka, M. Discovery of highly potent human deoxyuridine triphosphatase inhibitors based on the conformation restriction strategy (2012), J. Med. Chem., 55, 5483-5496.
[Hampton 2013] Hampton, S.E.; Schipani, A.; Bosch-Navarrete, C.; Recio, E.; Kaiser, M.; Kahnberg, P.; Gonzalez-Pacanowska, D.; Johansson, N.G.; Gilbert, I.H. Investigation of acyclic uridine amide and 5-amido nucleoside analogues as potential inhibitors of the Plasmodium falciparum dUTPase (2013), Bioorg. Med. Chem., 21, 5876-5885.
[Zhu 2014] Zhu, G.; Wei, Y.; Zhang, Q.; Ji, X.; Lin, L. Expression and enzyme activity of Sulfolobus virus dUTPase gene (2014), Chin. J. Appl. Environ. Biol., 20, 712-716.
[Benedek 2019] Benedek, A.; Temesvary-Kis, F.; Khatanbaatar, T.; Leveles, I.; Suranyi, E.V.; Szabo, J.E.; Wunderlich, L.; Vertessy, B.G. The role of a key amino acid position in species-specific proteinaceous dUTPase inhibition (2019), Biomolecules, 9, 221 .
[Inoguchi 2015] Inoguchi, N.; Chaiseeda, K.; Yamanishi, M.; Kim, M.K.; Jang, Y.; Bajaj, M.; Chia, C.P.; Becker, D.F.; Moriyama, H. Structural insights into the mechanism defining substrate affinity in Arabidopsis thaliana dUTPase the role of tryptophan 93 in ligand orientation (2015), BMC Res. Notes, 8, 784 .
[Nagy 2016] Nagy, G.N.; Suardiaz, R.; Lopata, A.; Ozohanics, O.; Vekey, K.; Brooks, B.R.; Leveles, I.; Toth, J.; Vertessy, B.G.; Rosta, E. Structural characterization of arginine fingers identification of an arginine finger for the pyrophosphatase dUTPases (2016), J. Am. Chem. Soc., 138, 15035-15045 .
[Zang 2018] Zang, K.; Li, F.; Ma, Q. The dUTPase of white spot syndrome virus assembles its active sites in a noncanonical manner (2018), J. Biol. Chem., 293, 1088-1099 .
[Li 2019a] Li, G.; Wang, C.; Yang, M.; Cao, L.; Fu, D.; Liu, X.; Sun, D.; Chen, C.; Wang, Y.; Jia, Z.; Yang, C.; Guo, Y.; Rao, Z. Structural insight into the African swine fever virus dUTPase reveals a novel folding pattern in the dUTPase family (2019), J. Virol., 94, e01698-19 .